LSP1
Type: protein
Organism: Homo sapiens
Identifier: P33241
Protein name: Lymphocyte-specific protein 1

Curated causal relations that act on it:
1. MAPKAPK2 (MAP kinase-activated protein kinase 2) acts, with unknown effect, on LSP1 by phosphorylation at Ser204 (KLIDRTEsLNRSIEK), Ser252 (PKLARQAsIELPSMA).
  Evidence (PMID 8995217; in vitro): LSP1 is the major substrate for mitogen-activated protein kinase-activated protein kinase 2 in human neutrophils
  Evidence (PMID 8995217; in vitro): LSP1 is the major substrate for mitogen-activated protein kinase-activated protein kinase 2 in human neutrophils. . Inspection of the human LSP1 protein sequence (22) identifies two serine residues at positions 204 and 252 as potential phosphorylation sites. The results show that LSP1 is a substrate for MAPKAP kinase 2 in vitro and that the phosphorylation site(s) are located in the C-terminal 152 amino acid residues, as predicted from the sequence.